Automatic matches of the figure's words to Homo sapiens gene names (unchecked): HSD17B8, FASN, CBR4

Caption: Metabolic network remodeling in wild barley (Hordeum spontaneum) leaves under salt stress (500 mM NaCl) across four time points (0 h, 2 h, 12 h, 24 h), illustrating crosstalk between KEGG pathways centered on acetyl-CoA flux and oxidative phosphorylation. Enriched metabolites are color-coded to distinguish metabolic trajectories: orange highlights pivotal end-products, pink denotes metabolites channeled toward acetyl-CoA synthesis (e.g., pyruvate), green identifies acetyl-CoA-derived intermediates (e.g., malonyl-CoA), and blue marks reactions diverting to oxidative phosphorylation (e.g., TCA cycle intermediates). Further information is available in Figures S10–S12, S16, S17, S19, S20, S23, S24, S26 and S28
Paper: Temporal Dynamics of Gene Expression and Metabolic Rewiring in Wild Barley (Hordeum spontaneum) Under Salt Stress. Aala A. Abulfaraj, et al. Int J Mol Sci. 2026 Jan;27(1). PMC12786027, F3
Pathway figure: Temporal Dynamics of Gene Expression and Metabolic Rewiring in Wild Barley (Hordeum spontaneum) Under Salt Stress
